A pathway in Gallus gallus.


Also drawn, without a connecting line: Matrilysin (MMP7, MMP26); Other (MMP23B (MMP23A), MMP27, MMP28, MMP19, MMP21, MMP23A); Stromelysins (MMP11 (SMARCB1), MMP3 (MMP10), MMP10); Potential Inducers of Transcription (BSG, TCF20, TNF); Collagenases (MMP8, MMP13, MMP1); Enamelysin (MMP20); Metalloelastase (MMP12); Inhibitors (TIMP2, TIMP1, TIMP3, TIMP4); Gelatinases (MMP2, MMP9); Membrane-type MMPs (MMP15, MMP25, MMP17, MMP16, MMP14, MMP24)

Members (20): MMP23A, MMP27, MMP2, SMARCB1, MMP15, MMP9, MMP10, MMP28, TIMP2, MMP7, MMP17, BSG, MMP16, TCF20, MMP14, MMP13, TIMP3, MMP24, MMP1, TIMP4

Pathway name: Matrix metalloproteinases
Organism: Gallus gallus. WikiPathways WP823.
This pathway was inferred from Homo sapiens pathway WP129(r20953)] with a 51% conversion rate.
Classified as: cell-extracellular matrix signaling pathway

Matrix metalloproteinases (MMPs) are zinc-dependent endopeptidases; other family members are adamalysins, serralysins, and astacins. The MMPs belong to a larger family of proteases known as the metzincin superfamily.
Collectively they are capable of degrading all kinds of extracellular matrix proteins, but also can process a number of bioactive molecules. They are known to be involved in the cleavage of cell surface receptors, the release of apoptotic ligands (such as the FAS ligand), and chemokine/cytokine in/activation. MMPs are also thought to play a major role on cell behaviors such as cell proliferation, migration (adhesion/dispersion), differentiation, angiogenesis, apoptosis and host defense.

Source: Wikipedia

Diagram labels: Based on Vu & Werb (2000); Matrix metalloproteinases: effectors of; development and normal physiology.; Genes Dev 14:2123-2133
References:
- Vu TH et al. (2000) Matrix metalloproteinases: effectors of development and normal physiology. Genes Dev. PMID 10970876